mmu-miR-34c-5p
Mus musculus, miRTarBase

Content: experimentally tested microRNA to target interactions; genes are those of the organism named

Repressed targets with strong evidence (12):
- Atf1 (activating transcription factor 1): Luciferase reporter assay, qRT-PCR, Western blot (site CUUUAUAAAAGAAGUGACUGCCG); PMID 22479460
- Bcl6 (B cell leukemia/lymphoma 6): Luciferase reporter assay, Northern blot, qRT-PCR, Western blot; PMID 23047694
- Jag1 (jagged 1): Luciferase reporter assay, qRT-PCR, Western blot; PMID 26191142
- Lgr4 (leucine-rich repeat-containing G protein-coupled receptor 4): Luciferase reporter assay, qRT-PCR, Western blot; PMID 28130056
- Nanos2 (nanos C2HC-type zinc finger 2): Immunofluorescence, In situ hybridization, Luciferase reporter assay, qRT-PCR, Western blot (site TGATCGTCACTGCCAAGAAG); PMID 24038201
- Notch1 (notch 1): Luciferase reporter assay, qRT-PCR, Western blot; PMID 26191142
- Pofut1 (protein O-fucosyltransferase 1): Luciferase reporter assay, Northern blot, qRT-PCR, Western blot; PMID 23047694
- Sema4b (sema domain, immunoglobulin domain (Ig), transmembrane domain (TM) and short cytoplasmic domain, (semaphorin) 4B): Luciferase reporter assay, Northern blot, qRT-PCR, Western blot; Luciferase reporter assay, Northern blot, qRT-PCR, Western blot, HITS-CLIP (site GGGAUUAAAGGCGUGUGCCACCACUGCCC, GGAUUAAAGGCGUGUGCCACCACU); PMID 23047694, 21258322
- Syt1 (synaptotagmin I): FACS, Immunofluorescence, Luciferase reporter assay, qRT-PCR, Western blotting (site UGCCCUUCAUCAUACCACUGCCC); PMID 32092796
- Tubb4b (tubulin, beta 4B class IVB): Luciferase reporter assay, RNA-seq, qRT-PCR; PMID 34039711
- Vamp2 (vesicle-associated membrane protein 2): Luciferase reporter assay, qRT-PCR, Western blot; PMID 26402112
- Vcl (vinculin): Luciferase reporter assay, Northern blot, qRT-PCR, Western blot; PMID 23047694

Tested and not found to be a functional target (2):
- Smad5 (SMAD family member 5): Luciferase reporter assay; PMID 18784367
- Runx2 (runt related transcription factor 2): Luciferase reporter assay; PMID 18784367

Weak evidence from HITS-CLIP, PMID 19536157 (1):
Prex2

Weak evidence from HITS-CLIP, PMID 21258322 (26):
- Epb42 (erythrocyte membrane protein band 4.2)
- Ctsa (cathepsin A)
- Siral2 (SIR2 antiphage like 2)
- Cnnm3 (cyclin M3)
- Cenpl (centromere protein L)
- Ankrd28 (ankyrin repeat domain 28)
- Rab11b (RAB11B, member RAS oncogene family)
- Cd93 (CD93 antigen)
- Trmt10a (tRNA methyltransferase 10A)
- Cercam (cerebral endothelial cell adhesion molecule)
- Slc35e2 (solute carrier family 35, member E2)
- Mapre1 (microtubule-associated protein, RP/EB family, member 1)
- Sgk3 (serum/glucocorticoid regulated kinase 3)
- Phc3 (polyhomeotic 3)
- Rheb (Ras homolog enriched in brain)
- Zfp446 (zinc finger protein 446)
- Pin1 (peptidyl-prolyl cis/trans isomerase, NIMA-interacting 1)
- Mbd4 (methyl-CpG binding domain protein 4)
- B3glct (beta-3-glucosyltransferase)
- Zfp317 (zinc finger protein 317)
- Dusp11 (dual specificity phosphatase 11 (RNA/RNP complex 1-interacting))
- Sco1 (SCO1 cytochrome c oxidase assembly protein)
- Trim36 (tripartite motif-containing 36)
- Bloc1s3 (biogenesis of lysosomal organelles complex-1, subunit 3)
- Smco1 (single-pass membrane protein with coiled-coil domains 1)
- Wipf2 (WAS/WASL interacting protein family, member 2)

Weak evidence from HITS-CLIP, PMID 23142080 (10):
Fyco1, Shisa7, Ywhag, Cemip, Vps9d1, Rgs17, Ubp1, Tbc1d2, Med22, St6galnac3

Weak evidence from HITS-CLIP, PMID 25083871 (2):
- Mrm3 (mitochondrial rRNA methyltransferase 3)
- Dnase2a (deoxyribonuclease II alpha)
